MNXR201708: reaction in the MetaNetX namespace

Reaction: leukotriene C4 [side 1] + glutathione [side 2] = leukotriene C4 [side 2] + glutathione [side 1]
Mass and charge balanced. Transport between compartments.

The same reaction in each source database:
- Rhea 72315: leukotriene C4(out) + glutathione(in) = leukotriene C4(in) + glutathione(out)
